# UDP-N-acetyl-D-mannosamine dehydrogenase (wecC, UniProt P27829)

Organism: Escherichia coli K-12
EC: 1.1.1.336
Copies in the complex: 2

## Function
Involved in oxidation-reduction process. Catalyzes the four-electron oxidation of UDP-N-acetyl-D- mannosamine (UDP-ManNAc), reducing NAD(+) and releasing UDP-N- acetylmannosaminuronic acid (UDP-ManNAcA).

## Reactions catalysed
UDP-N-acetyl-D-mannosamine + 2 NAD + Water => UDP-N-acetyl-α-D-mannosaminuronate + 2 NADH + 3 Hydrogen Ion